NVP-TAE684
Drosophila melanogaster, Comparative Toxicogenomics Database, MeSH C516714

NVP-TAE684 results in decreased activity of protein mutant form:
- Alk (PMID 21838707)
